Regulator: BBOX1
Type: protein
Organism: Homo sapiens
Identifier: O75936
Protein name: Gamma-butyrobetaine dioxygenase

Targets:
1. BBOX1 up-regulates the quantity of carnitine (small molecule) by chemical modification. PMID 11802770
2. BBOX1 up-regulates the quantity of succinate(2-) (small molecule) by chemical modification. PMID 11802770
3. BBOX1 down-regulates the quantity of 2-oxoglutarate(2-) (small molecule) by chemical modification. PMID 11802770
4. BBOX1 down-regulates the quantity of 4-(trimethylammonio)butanoate (small molecule) by chemical modification. PMID 11802770